MADCAM1 (mucosal vascular addressin cell adhesion molecule 1)
Signalling relations curated in SPIKE. Organism: Homo sapiens.

- Upstream: NFkB activates (+) MADCAM1 by transcription regulation [Takeuchi M 1995, PMID 7724598]